vindoline and vinblastine biosynthesis

19 reactions in ModelSEED biochemistry, ordered through shared intermediates.

1. Strictosidine beta-D-glucohydrolase (rxn02704): H2O + Strictosidine => D-Glucose + Strictosidine aglycone. EC 3.2.1.105; dG'0 -3.2 +/- 0.4 kcal/mol (eQuilibrator)
2. unnamed reaction (rxn46658): Strictosidine aglycone <=> Tabersonine
3. tabersonine,NADPH:oxygen oxidoreductase (16-hydroxylating) (rxn04086): NADPH + O2 + H+ + Tabersonine => H2O + NADP + 16-Hydroxytabersonine. EC 1.14.13.73
4. S-adenosyl-L-methionine:16-Hydroxytabersonine 16-O-methyltransferase (rxn04114): S-Adenosyl-L-methionine + 16-Hydroxytabersonine <=> S-Adenosyl-homocysteine + H+ + 16-Methoxytabersonine. EC 2.1.1.94
5. unnamed reaction (rxn40662): O2 + 16-Methoxytabersonine + Reduced flavin <=> H2O + H+ + Flavin + (3R)-3-hydroxy-16-methoxy-1,2-didehydro-2,3-dihydrotabersonine. EC 1.14.14.50
6. S-Adenosyl-L-methionine:16-methoxy-2,3-dihydro-3-hydroxytabersonine N-methyltransferase (rxn02819): S-Adenosyl-L-methionine + 16-Methoxy-2,3-dihydro-3-hydroxytabersonine <=> S-Adenosyl-homocysteine + H+ + Deacetoxyvindoline. EC 2.1.1.99
7. desacetoxyvindoline,2-oxoglutarate:oxygen oxidoreductase (4b-hydroxylating) (rxn04088): O2 + 2-Oxoglutarate + Deacetoxyvindoline => CO2 + Succinate + Deacetylvindoline. EC 1.14.11.20
8. Acetyl-CoA:17-O-deacetylvindoline 17-O-acetyltransferase (rxn02311): Acetyl-CoA + Deacetylvindoline <=> CoA + Vindoline. EC 2.3.1.107
9. RXN-8201.c (rxn24682): H+ + Vindoline + Catharanthine <=> alpha-3',4'-anhydrovinblastine
10. Strictosidine beta-D-glucohydrolase (rxn15431): H2O + Strictosidine <=> beta-D-Glucose + Strictosidine aglycone. EC 3.2.1.105; dG'0 -3.1 +/- 0.5 kcal/mol (eQuilibrator)
11. RXN-12023.c (rxn22319): Vinblastine => H2O + alpha-3',4'-anhydrovinblastine
12. unnamed reaction (rxn40762): S-Adenosyl-L-methionine + (3R)-3-hydroxy-2,3-dihydrotabersonine <=> S-Adenosyl-homocysteine + H+ + desacetoxyvindorosine. EC 2.1.1.99
13. unnamed reaction (rxn41690): O2 + 2-Oxoglutarate + desacetoxyvindorosine => CO2 + Succinate + deacetylvindorosine
14. unnamed reaction (rxn48393): Acetyl-CoA + deacetylvindorosine <=> CoA + vindorosine
15. unnamed reaction (rxn43447): O2 + Vinblastine => H2O + Vincristine
16. unnamed reaction (rxn46171): Acceptor + (3R)-3-hydroxy-2,3-dihydrotabersonine <=> Donor-H2 + (3R)-3-hydroxy-1,2-didehydro-2,3-dihydrotabersonine. EC 1.1.99.41
17. unnamed reaction (rxn46440): 16-Methoxy-2,3-dihydro-3-hydroxytabersonine + Acceptor <=> Donor-H2 + (3R)-3-hydroxy-16-methoxy-1,2-didehydro-2,3-dihydrotabersonine
18. unnamed reaction (rxn42925): O2 + Tabersonine + Reduced flavin <=> H2O + H+ + Flavin + (3R)-3-hydroxy-1,2-didehydro-2,3-dihydrotabersonine
19. unnamed reaction (rxn48271): O2 + Tabersonine + Reduced flavin <=> H2O + Flavin. EC 1.14.14.103

Classes: Terpenoid Alkaloid Biosynthesis; Indole Alkaloid Biosynthesis; Alkaloid Biosynthesis; Nitrogen-Containing Secondary Compound Biosynthesis; Terpenoid Biosynthesis; Secondary Metabolite Biosynthesis